Caption: Amyloid precursor protein (APP) processing pathways. APP, a transmembrane protein may be processed in two pathways: the amyloidogenic pathway (β-secretase pathway) and the non-amyloidogenic pathway (α-secretase pathway). In the non-amyloidogenic pathway, α-secretase cleaves APP in a way that prevents the formation of amyloid-β (Aβ). It releases the APP C-terminal fragment 83 (C83) and soluble amyloid precursor protein α (sAPPα). C83 is later cleaved by γ-secretase to release the APP intracellular domain (AICD) and P3 fragment. In the amyloidogenic pathway, in turn, β-secretase cleaves APP to release sAPPβ (soluble amyloid precursor protein β), and the APP C-terminal fragment 99 (C99). C99 is later cleaved by γ-secretase, resulting in the release of Aβ and AICD.
Paper: Bridging the Gap between Alzheimer’s Disease and Alzheimer’s-like Diseases in Animals. Anita Gołaszewska, et al. Int J Mol Sci. 2019 Apr;20(7):1664. PMC6479525, F1
Pathway figure: Amyloid precursor protein (APP) processing pathways
